Aromatic Acid Breakdown in Escherichia coli IAI39
Subsystem of iECIAI39_1322, a genome-scale metabolic model of Escherichia coli IAI39. It holds 1 reaction and 4 genes.

1. Phenylacetic acid transport via outer membrane porin
   Phenylacetic acid [extracellular space] <-> Phenylacetic acid [periplasm]
   Genes: phoE or ompF or ompN or ompC